Drug group: Nintedanib
KEGG drug group DG01374

Class
* Antineoplastic
* DG01918  Tyrosine kinase inhibitor
* Metabolizing enzyme substrate
* DG02924  UGT substrate
* Transporter substrate
* DG01665  ABCB1 substrate

Members
* D10481  Nintedanib (USAN/INN)
* D10396  Nintedanib esylate (USAN); Nintedanib ethanesulfonate (JAN)  <JP/US>

Comment
* ATC code: L01EX09
